Organism: Haemophilus influenzae (strain PittGG)

Sub-pathway: dUMP from dCTP (dUTP route)
Step 1 of 2: dCTP deaminase, gene dcd (CGSHiGG_03245), UniProt A5UFT9, EC 3.5.4.13
  dCTP + H2O + H(+) = dUTP + NH4(+) [RHEA:22680]
  Function: Catalyzes the deamination of dCTP to dUTP.
  Evidence for the pathway: by sequence model
Step 2 of 2: Deoxyuridine 5'-triphosphate nucleotidohydrolase, gene dut (CGSHiGG_08345), UniProt A5UI95, EC 3.6.1.23
  dUTP + H2O = dUMP + diphosphate + H(+) [RHEA:10248]
  Cofactors: Mg(2+)
  Function: This enzyme is involved in nucleotide metabolism: it produces dUMP, the immediate precursor of thymidine nucleotides and it decreases the intracellular concentration of dUTP so that uracil cannot be incorporated into DNA.
  Evidence for the pathway: by sequence model

Pathway: dUMP biosynthesis (pyrimidine metabolism) in Haemophilus influenzae (strain PittGG).
